Organism: Stutzerimonas stutzeri (strain A1501) (Pseudomonas stutzeri)

Sub-pathway: S-adenosyl-L-methionine from L-methionine
Step 1 of 1: S-adenosylmethionine synthase, gene metK (PST_3926), UniProt A4VRE8, EC 2.5.1.6
  L-methionine + ATP + H2O = S-adenosyl-L-methionine + phosphate + diphosphate [RHEA:21080]
  Cofactors: Mg(2+), K(+)
  Location: Cytoplasm
  Function: Catalyzes the formation of S-adenosylmethionine (AdoMet) from methionine and ATP. The overall synthetic reaction is composed of two sequential steps, AdoMet formation and the subsequent tripolyphosphate hydrolysis which occurs prior to release of AdoMet from the enzyme.
  Evidence for the pathway: by sequence model

Pathway: S-adenosyl-L-methionine biosynthesis (amino-acid biosynthesis) in Stutzerimonas stutzeri (strain A1501) (Pseudomonas stutzeri).
